OptFlux repository model iRsp1095: Nitrogen metabolism
Organism: an organism that the file does not name
12 reactions.

reaction | equation | compartment | EC | gene rule | PMID
D-amino acid dehydrogenase | FAD + D-Phenylalanine + H2O → NH3 + Phenylpyruvate + FADH2 | cytosol | - | - | -
acetamidase/formamidase | H2O + Formamide → NH3 + Formate | cytosol | - | - | -
carbonic anhydrase | H + HCO3- ⇌ H2O + CO2 | cytosol | - | - | -
nitric oxide reductase | 2 Nitricoxide + H + NADH → Nitrousoxide + H2O + NAD | cytosol | - | - | -
nitrogenase molybdenum-iron protein beta chain | H + H2O + ATP + Acetylene + Reducedferredoxin ⇌ Orthophosphate + Oxidizedferredoxin + Ethylene + ADP | cytosol | - | - | -
RXN0511 | H + NAD + Reducedferredoxin ⇌ Oxidizedferredoxin + NADH | cytosol | - | - | -
NADPH-ferredoxin reductase | H + Reducedferredoxin + NADP ⇌ Oxidizedferredoxin + NADPH | cytosol | - | - | -
nitrogenase molybdenum-iron protein beta chain | 2 H2O + 2 ATP + Reducedferredoxin → Oxidizedferredoxin + 2 Orthophosphate + Hydrogen + 2 ADP | cytosol | - | - | -
nitrogenase molybdenum-iron protein | 16 H2O + 16 ATP + Nitrogen + 4 Reducedferredoxin → 2 NH3 + 6 H + 4 Oxidizedferredoxin + 16 Orthophosphate + Hydrogen + 16 ADP | cytosol | - | - | -
amidase | Acetamide + H2O → NH3 + Acetate | cytosol | - | - | -
nitrogenase molybdenum-iron protein beta chain | H + H2O + ATP + Reducedferredoxin → Oxidizedferredoxin + Orthophosphate + Hydrogen + ADP | cytosol | - | - | -
nitrogenase molybdenum-iron protein beta chain | 16 H2O + 16 ATP + Reducedferredoxin → 14 H + Oxidizedferredoxin + 16 Orthophosphate + Hydrogen + 16 ADP | cytosol | - | - | -